(R)-Pantoate + NAD+ <=> (R)-4-Dehydropantoate + NADH + H+
KEGG reaction R02471

Equation:
(R)-Pantoate + NAD+ <=> (R)-4-Dehydropantoate + NADH + H+

Compounds:
NAD+ (C00003, C21H28N7O14P2)
NADH (C00004, C21H29N7O14P2)
H+ (C00080, H)
(R)-Pantoate (C00522, C6H12O4)
(R)-4-Dehydropantoate (C01053, C6H10O4)

Substrate-product pairs:
NAD+ / NADH (RC00001)
(R)-Pantoate / (R)-4-Dehydropantoate (RC00725)

Pathways:
Pantothenate and CoA biosynthesis (map00770)

Enzymes:
pantoate 4-dehydrogenase (EC 1.1.1.106)

Cross-references:
RHEA: 23003
